Automatic matches of the figure's words to Homo sapiens gene names (unchecked): DVL2, CTNNB1, TCF4

Caption: Regulation of the Wnt pathway via YAP/TAZ. The canonical Wnt pathway can decompose β-catenin destruction complex and promote the accumulation of β-catenin in the nucleus where the β-catenin/TCF4 complex binds to a DNA enhancer element within the first intron of the YAP gene to trigger YAP expression in colorectal cancer (CRC) cells. However, in the cytoplasm, YAP/TAZ suppresses the nuclear translocation of β-catenin, which results in the inhibition of the Wnt pathway. In contrast, the Wnt pathway also stabilizes TAZ through its phosphorylation by GSK3. P, phosphorylation; ↓, activation; ⊥, inhibition.
Paper: Multifaceted regulation and functions of YAP/TAZ in tumors. Huirong Liu, et al. Oncol Rep. 2018 Jul;40(1):16-28. PMC6059739, F3
Pathway figure: Regulation of the Wnt pathway via YAP/TAZ
